Left side:
- stevioside: CHEBI:9271; formula C38H60O18, charge 0; SMILES C=C1C[C@@]23CC[C@H]4[C@@](C)(CCC[C@@]4(C)C(=O)O[C@@H]4O[C@H](CO)[C@@H](O)[C@H](O)[C@H]4O)[C@@H]2CC[C@]1(O[C@@H]1O[C@H](CO)[C@@H](O)[C@H](O)[C@H]1O[C@@H]1O[C@H](CO)[C@@H](O)[C@H](O)[C@H]1O)C3
- UDP-alpha-D-glucose [UDP-α-D-glucose(2−)]: CHEBI:58885; formula C15H22N2O17P2, charge -2; SMILES O=c1ccn([C@@H]2O[C@H](COP(=O)([O-])OP(=O)([O-])O[C@H]3O[C@H](CO)[C@@H](O)[C@H](O)[C@H]3O)[C@@H](O)[C@H]2O)c(=O)[nH]1
Right side:
- rebaudioside A: CHEBI:145012; formula C44H70O23, charge 0; SMILES C=C1C[C@@]23CC[C@H]4[C@@](C)(CCC[C@@]4(C)C(=O)O[C@@H]4O[C@H](CO)[C@@H](O)[C@H](O)[C@H]4O)[C@@H]2CC[C@]1(O[C@@H]1O[C@H](CO)[C@@H](O)[C@H](O[C@@H]2O[C@H](CO)[C@@H](O)[C@H](O)[C@H]2O)[C@H]1O[C@@H]1O[C@H](CO)[C@@H](O)[C@H](O)[C@H]1O)C3
- UDP [UDP(3−)]: CHEBI:58223; formula C9H11N2O12P2, charge -3; SMILES O=c1ccn([C@@H]2O[C@H](COP(=O)([O-])OP(=O)([O-])[O-])[C@@H](O)[C@H]2O)c(=O)[nH]1
- H(+) [hydron]: CHEBI:15378; formula H, charge 1; SMILES [H+]
Reaction SMILES (left to right): [H][C@]12CC[C@]34CC(=C)[C@](O[C@@H]5O[C@H](CO)[C@@H](O)[C@H](O)[C@H]5O[C@@H]5O[C@H](CO)[C@@H](O)[C@H](O)[C@H]5O)(CC[C@@]3([H])[C@]1(C)CCC[C@@]2(C)C(=O)O[C@@H]1O[C@H](CO)[C@@H](O)[C@H](O)[C@H]1O)C4.O=C1C=CN([C@@H]2O[C@H](COP(=O)([O-])OP(=O)([O-])O[C@H]3O[C@H](CO)[C@@H](O)[C@H](O)[C@H]3O)[C@@H](O)[C@H]2O)C(=O)N1>>[H][C@]12CC[C@]34CC(=C)[C@](O[C@@H]5O[C@H](CO)[C@@H](O)[C@H](O[C@@H]6O[C@H](CO)[C@@H](O)[C@H](O)[C@H]6O)[C@H]5O[C@@H]5O[C@H](CO)[C@@H](O)[C@H](O)[C@H]5O)(CC[C@@]3([H])[C@]1(C)CCC[C@@]2(C)C(=O)O[C@@H]1O[C@H](CO)[C@@H](O)[C@H](O)[C@H]1O)C4.O=C1C=CN([C@@H]2O[C@H](COP(=O)([O-])OP(=O)([O-])[O-])[C@@H](O)[C@H]2O)C(=O)N1.[H+]
Status: approved, chemically balanced.

Enzymes curated in Swiss-Prot (1 proteins, 1 organisms):
- Stevia rebaudiana (Stevia) (Eupatorium rebaudianum): UGT76G1, UDP-glycosyltransferase 76G1 (Q6VAB4; physiological direction left-to-right; experimental; PMID:15610349, PMID:27378621, PMID:30569490, PMID:31182573, PMID:31324778)

Literature: PMID:31182573, PMID:15610349, PMID:31324778

These participants make up RHEA:61756: stevioside + UDP-alpha-D-glucose = rebaudioside A + UDP + H(+)
Gene Ontology function: GO:0102381 stevioside glucosyltransferase activity (rebaudioside A forming)
Cross-references: MetaCyc RXN-13517
